Limosilactobacillus reuteri FN041 prevents atopic dermatitis in pup mice by remodeling the ileal microbiota and regulating gene expression in Peyer’s patches after vertical transmission
Limosilactobacillus reuteri FN041 prevents atopic dermatitis in pup mice by remodeling the ileal microbiota and regulating gene expression in Peyer’s patches after vertical transmission. Jingbo Zhou, et al. Front Nutr. 2022;9:987400. PMC9554658, F9

(A) KEGG pathway graph of retinol metabolism and PPAR signaling pathway, (B) asthma rendered by Pathview (n = 3), red for activation, green for inhibition. CON, normal control mice supplemented with sanitary saline; AD, supplementation with sanitary saline after weaning of pups before AD induction; DSM17938, supplementation with DSM17938 after weaning of pups before AD induction; LGG, supplementation with LGG after weaning of pups before AD induction; FN041, supplementation with FN041 after weaning of pups before AD induction; MFN041, FN041 supplementation in dams during the late trimester and lactation period and after weaning of pups before AD induction.
